Drug: Teprotide (USAN/INN)
KEGG drug D06076

[Properties]
- Formula: C53H76N14O12
- Exact mass: 1100.5767
- Mol weight: 1101.26
- Type: Peptide
- Source: Bothrops jararaca
- Sequence: pyroGlu Trp Pro Arg Pro Gln Ile Pro Pro

[Efficacy]
- Antihypertensive, Angiotensin-converting enzyme inhibitor

[Targets]
- ACE (CD143)

[Pathways of the targets]
- Renin-angiotensin system (hsa04614)
- Renin secretion (hsa04924)

[Interactions]
- Drug interaction

[Class]
- Cardiovascular agent
- DG01925  Renin-angiotensin system inhibitor
- DG01501  Angiotensin-converting enzyme inhibitor
- DG03231  Antihypertensive
- DG01501  Angiotensin-converting enzyme inhibitor

[Classification]
- Drug groups > Cardiovascular agent > DG01925  Renin-angiotensin system inhibitor > DG01501  Angiotensin-converting enzyme inhibitor
- Drug groups > Cardiovascular agent > DG03231  Antihypertensive > DG01501  Angiotensin-converting enzyme inhibitor
- Target-based classification of drugs > Peptidases and inhibitors > Metallo peptidases > Family M2 > ACE (CD143)

[Comment]
- venom of the Bothrops jararaca
- Same as: C11712

[Cross-references]
- CAS: 35115-60-7
- PubChem: 47207734
- LigandBox: D06076
- NIKKAJI: J17.852G
